terpinyl acetate
Uraba lugens, Comparative Toxicogenomics Database, MeSH C019564

Effects on cell and tissue processes:
- [terpinyl acetate results in increased sensory perception of chemical stimulus] which results in increased positive regulation of neuronal action potential, in Sensilla, Olfactory Receptor Neurons (PMID 25937382)
- terpinyl acetate results in increased sensory perception of chemical stimulus, in Sensilla, Olfactory Receptor Neurons (PMID 25937382)
